TIP5-DNMT-HDAC1 complex

Organism: Homo sapiens

Subunits:
Bromodomain adjacent to zinc finger domain protein 2A (BAZ2A, UniProt Q9UIF9). Essential component of the NoRC (nucleolar remodeling complex) complex, a complex that mediates silencing of a fraction of rDNA by recruiting histone-modifying enzymes and DNA methyltransferases, leading to heterochromatin formation and transcriptional silencing. In the complex, it plays a central role by being recruited to rDNA and by targeting chromatin modifying enzymes such as HDAC1, leading to repress RNA polymerase I transcription. Recruited to rDNA via its interaction with TTF1 and its ability to recognize and bind histone H4 acetylated on 'Lys-16' (H4K16ac), leading to deacetylation of H4K5ac, H4K8ac, H4K12ac but not H4K16ac. Specifically binds pRNAs, 150-250 nucleotide RNAs that are complementary in sequence to the rDNA promoter; pRNA-binding is required for heterochromatin formation and rDNA silencing (By similarity).
DNA (cytosine-5)-methyltransferase 1 (DNMT1, UniProt P26358), EC 2.1.1.37. Methylates CpG residues. Preferentially methylates hemimethylated DNA. Associates with DNA replication sites in S phase maintaining the methylation pattern in the newly synthesized strand, that is essential for epigenetic inheritance. Associates with chromatin during G2 and M phases to maintain DNA methylation independently of replication. It is responsible for maintaining methylation patterns established in development. DNA methylation is coordinated with methylation of histones. Mediates transcriptional repression by direct binding to HDAC2. In association with DNMT3B and via the recruitment of CTCFL/BORIS, involved in activation of BAG1 gene expression by modulating dimethylation of promoter histone H3 at H3K4 and H3K9.
DNA (cytosine-5)-methyltransferase 3B (DNMT3B, UniProt Q9UBC3), EC 2.1.1.37. Required for genome-wide de novo methylation and is essential for the establishment of DNA methylation patterns during development. DNA methylation is coordinated with methylation of histones. May preferentially methylates nucleosomal DNA within the nucleosome core region. May function as transcriptional co-repressor by associating with CBX4 and independently of DNA methylation. Seems to be involved in gene silencing (By similarity). In association with DNMT1 and via the recruitment of CTCFL/BORIS, involved in activation of BAG1 gene expression by modulating dimethylation of promoter histone H3 at H3K4 and H3K9. Isoforms 4 and 5 are probably not functional due to the deletion of two conserved methyltransferase motifs. Function as transcriptional corepressor by associating with ZHX1.
Histone deacetylase 1 (HDAC1, UniProt Q13547), EC 3.5.1.98. Responsible for the deacetylation of lysine residues on the N-terminal part of the core histones (H2A, H2B, H3 and H4). Histone deacetylation gives a tag for epigenetic repression and plays an important role in transcriptional regulation, cell cycle progression and developmental events. Histone deacetylases act via the formation of large multiprotein complexes. Deacetylates SP proteins, SP1 and SP3, and regulates their function. Component of the BRG1-RB1-HDAC1 complex, which negatively regulates the CREST-mediated transcription in resting neurons. Upon calcium stimulation, HDAC1 is released from the complex and CREBBP is recruited, which facilitates transcriptional activation. Deacetylates TSHZ3 and regulates its transcriptional repressor activity. Deacetylates 'Lys-310' in RELA and thereby inhibits the transcriptional activity of NF-kappa-B. Deacetylates NR1D2 and abrogates the effect of KAT5-mediated relieving of NR1D2 transcription repression activity. Component of a RCOR/GFI/KDM1A/HDAC complex that suppresses, via histone deacetylase (HDAC) recruitment, a number of genes implicated in multilineage blood cell development. Involved in CIART-mediated transcriptional repression of the circadian transcriptional activator: CLOCK-ARNTL/BMAL1 heterodimer. Required for the transcriptional repression of circadian target genes, such as PER1, mediated by the large PER complex or CRY1 through histone deacetylation.